Organism: Mus musculus
Source: miRTarBase
Content: experimentally tested microRNA to target interactions; genes are those of the organism named

Weak evidence from HITS-CLIP, PMID 21258322 (1):
- Tmem35a (transmembrane protein 35A)

Weak evidence from HITS-CLIP, PMID 23142080 (3):
Cysltr1, Slc16a1, Pdzd2

Weak evidence from HITS-CLIP, PMID 25083871 (2):
Flrt1 Taf3

microRNA: mmu-miR-3073a-3p
